Curated chemical-gene interactions, Comparative Toxicogenomics Database
Organism: Bombyx mori

Interactions in context:
- GSTT1 protein affects the metabolism of [the compound co-treated with Glutathione] (PMID 15950511)

Compound: Dinitrochlorobenzene (MeSH D004137)
